MNXR196822: reaction in the MetaNetX namespace

Reaction: FMNH2 + methanesulfinate + 2 H(+) + O2 = FMN + methanesulfonate + H2O
Mass and charge balanced.

The same reaction in each source database:
- ModelSEED rxn46387: O2 + FMNH2 + methanesulfinate = H2O + FMN + methanesulfonate
